rasC
Dictyostelium discoideum, Gene Ontology annotations (dictyBase)

Regulator gene: DDB_G0281385, Ras GTPase

Targets (1):
- erkB (Q54QB1), ERK subfamily protein kinase: target of protein kinase regulator activity, direct assay, PMID 15878331
